ALDH1A2: pathway-derived functional interactions
Reactome functional interaction network. Organism: Homo sapiens.

- ALDH1A2 is acted on by [expression control] CEBPB, CTCF, EP300, FOXA1, HDAC2, HEY1, HNF4A, RXRA, SP1, TCF7L2.